acvr1l localization and bmp signaling Drer
Organism: Danio rerio
Type: Gene Ontology causal activity model

Activities:
1. activity of acvr1l [PMID 32897189]
   is causally upstream of or within BMP signaling pathway [PMID 32897189]
2. activity of bmp7a [PMID 32897189]
   is causally upstream of or within BMP signaling pathway [PMID 32897189]
3. activity of bmpr1aa [PMID 32897189]
   is causally upstream of or within BMP signaling pathway [PMID 32897189]
4. activity of bmpr1ab [PMID 32897189]
   is causally upstream of or within BMP signaling pathway [PMID 32897189]
Other statements:
- BMP signaling pathway
- acvr1l
- acvr1l (located in plasma membrane) [PMID 32897189]
- molecular_function

Gene products: acvr1l, bmp7a, bmpr1aa, bmpr1ab